Histidine Degradation

Functional roles, each with the reactions it catalyses.

Histidine ammonia-lyase (EC 4.3.1.3)
  L-Histidine <=> NH3 + Urocanate (rxn00867)
Urocanate hydratase (EC 4.2.1.49)
  4-Imidazolone-5-propanoate <=> H2O + Urocanate (rxn02085)
Imidazolonepropionase (EC 3.5.2.7)
  H2O + 4-Imidazolone-5-propanoate => N-Formimino-L-glutamate (rxn01642)
Formiminoglutamic iminohydrolase (EC 3.5.3.13)
  H2O + N-Formimino-L-glutamate => NH3 + N-Formyl-L-glutamate (rxn01640)
N-formylglutamate deformylase (EC 3.5.1.68)
  H2O + N-Formyl-L-glutamate => L-Glutamate + Formate (rxn00375)
N-formylglutamate deformylase (EC 3.5.1.68) [alternative form]
  H2O + N-Formyl-L-glutamate => L-Glutamate + Formate (rxn00375)
Formiminoglutamase (EC 3.5.3.8)
  L-Glutamate + Formamide => H2O + N-Formimino-L-glutamate (rxn01639)
Glutamate formiminotransferase (EC 2.1.2.5)
  L-Glutamate + 5-Formiminotetrahydrofolate <=> Tetrahydrofolate + N-Formimino-L-glutamate (rxn01641)
Formiminotetrahydrofolate cyclodeaminase (EC 4.3.1.4)
  NH3 + 5-10-Methenyltetrahydrofolate => 2 H+ + 5-Formiminotetrahydrofolate (rxn01654)

Class: Amino Acids and Derivatives > Histidine Metabolism